Reaction: H2O + Cytidylyl-3',5'-uracil <-> UMP + Cytidine (SABIO-RK)

Lactobacillus acidophilus: phosphodiesterase I (EC 3.1.4.1).
  Cytidylyl-3',5'-uracil + H2O => Cytidine + UMP; rate law Michaelis-Menten; pH 7.9, 37 °C; concentration(Cytidylyl-3',5'-uracil) 0 to 0.001 M, Km(Cytidylyl-3',5'-uracil) 0.00012 M, Vmax 0.007111 mol s^-1 g^-1